Caption: Mechanism of tunicamycin-induced ER stress promotes breast cancer cell MDA-MB-231 apoptosis. Tunicamycin is an activator of ER stress. It inhibits the ER glycosylation process and causes ER stress. After ER stress is activated, it inhibits the Wnt signaling pathway. When this pathway is suppressed, β-catenin phosphorylation is increased, resulting in a decrease in nuclear β-catenin, affecting the activation of downstream gene c-Myc transcription, and ultimately promoting breast cancer cell MDA-MB-231 apoptosis.
Paper: Tunicamycin-Induced Endoplasmic Reticulum Stress Promotes Breast Cancer Cell MDA-MB-231 Apoptosis through Inhibiting Wnt/β-Catenin Signaling Pathway. Zhongsheng You, et al. J Healthc Eng. 2021;2021:6394514. PMC8298165, F4
Pathway figure: Tunicamycin-Induced Endoplasmic Reticulum Stress Promotes Breast Cancer Cell MDA-MB-231 Apoptosis through Inhibiting Wnt/Beta-Catenin Signaling Pathway
